# C1y-C2x:X-*:C1y+C1y-C1y+C2x; C1y-C2x:X-*:C1y+C2x-C2x+C2x
KEGG reaction class RC01406 (atom-type changes at the reaction centre, the different atoms and the matched atoms)

Substrate-product pairs
* delta-3,4,5,6-Tetrachlorocyclohexene / 5,6-Dichloro-1,3-cyclohexadiene

Reactions
* delta-3,4,5,6-Tetrachlorocyclohexene <=> 5,6-Dichloro-1,3-cyclohexadiene + 2 Cl- (R05534)

Pathways
* Chlorocyclohexane and chlorobenzene degradation (rn00361)
* Microbial metabolism in diverse environments (rn01120)
